EC 2.7.2.17: [amino-group carrier protein]-L-2-aminoadipate 6-kinase

Class: Transferases (EC 2.-.-.-) > Transferring phosphorus-containing groups (EC 2.7.-.-) > Phosphotransferases with a carboxy group as acceptor (EC 2.7.2.-)
Reaction catalysed:
- [amino-group carrier protein]-C-terminal-N-(1,4-dicarboxybutan-1-yl)-L-glutamine + ATP = [amino-group carrier protein]-C-terminal-N-(1-carboxy-5-phosphooxy-5-oxopentan-1-yl)-L-glutamine + ADP
Rhea reactions: [amino-group carrier protein]-C-terminal-N-(1,4-dicarboxybutan-1-yl)-L-glutamine + ATP = [amino-group carrier protein]-C-terminal-N-(1-carboxy-5-phosphooxy-5-oxopentan-1-yl)-L-glutamine + ADP (RHEA:41944)
Comments:
- The enzyme participates in an L-lysine biosynthetic pathway in certain species of bacteria and archaea.
Pathways recorded on its proteins:
- Amino-acid biosynthesis; L-lysine biosynthesis via AAA pathway; L-lysine from L-alpha-aminoadipate (Thermus route) (25)
- Amino-acid biosynthesis; L-arginine biosynthesis (23)

Swiss-Prot proteins (25 in 25 organisms):
- Aeropyrum pernix (strain ATCC 700893 / DSM 11879 / JCM 9820 / NBRC 100138 / K1): lysZ (Q9YBY9)
- Caldivirga maquilingensis (strain ATCC 700844 / DSM 13496 / JCM 10307 / IC-167): lysZ (A8M8Q8)
- Cenarchaeum symbiosum (strain A): lysZ (A0RWW1)
- Deinococcus radiodurans (strain ATCC 13939 / DSM 20539 / JCM 16871 / CCUG 27074 / LMG 4051 / NBRC 15346 / NCIMB 9279 / VKM B-1422 / R1): lysZ (Q9RUG6)
- Ignicoccus hospitalis (strain KIN4/I / DSM 18386 / JCM 14125): lysZ (A8AA51)
- Metallosphaera sedula (strain ATCC 51363 / DSM 5348 / JCM 9185 / NBRC 15509 / TH2): lysZ (A4YD40)
- Nitrosopumilus maritimus (strain SCM1): lysZ (A9A1K7)
- Pyrobaculum aerophilum (strain ATCC 51768 / DSM 7523 / JCM 9630 / CIP 104966 / NBRC 100827 / IM2): lysZ (Q8ZU99)
- Pyrobaculum arsenaticum (strain DSM 13514 / JCM 11321 / PZ6): lysZ (A4WJI0)
- Pyrobaculum calidifontis (strain DSM 21063 / JCM 11548 / VA1): lysZ (A3MT40)
- Pyrobaculum islandicum (strain DSM 4184 / JCM 9189 / GEO3): lysZ (A1RR74)
- Pyrobaculum neutrophilum (strain DSM 2338 / JCM 9278 / NBRC 100436 / V24Sta) (Thermoproteus neutrophilus): lysZ (B1YB53)
- Pyrococcus abyssi (strain GE5 / Orsay): lysZ (Q9V1I5)
- Pyrococcus furiosus (strain ATCC 43587 / DSM 3638 / JCM 8422 / Vc1): lysZ (Q8U0B5)
- Pyrococcus horikoshii (strain ATCC 700860 / DSM 12428 / JCM 9974 / NBRC 100139 / OT-3): lysZ (O59398)
- Saccharolobus islandicus (strain L.S.2.15 / Lassen #1) (Sulfolobus islandicus): lysZ (C3MJ49)
- Saccharolobus islandicus (strain M.14.25 / Kamchatka #1) (Sulfolobus islandicus): lysZ (C3MYU1)
- Saccharolobus islandicus (strain M.16.27) (Sulfolobus islandicus): lysZ (C3MZY8)
- Saccharolobus islandicus (strain M.16.4 / Kamchatka #3) (Sulfolobus islandicus): lysZ (C4KJ29)
- Saccharolobus islandicus (strain Y.G.57.14 / Yellowstone #1) (Sulfolobus islandicus): lysZ (C3N871)
- Saccharolobus islandicus (strain Y.N.15.51 / Yellowstone #2) (Sulfolobus islandicus): lysZ (C3NF41)
- Saccharolobus solfataricus (strain ATCC 35092 / DSM 1617 / JCM 11322 / P2) (Sulfolobus solfataricus): lysZ (Q980X0)
- Sulfolobus acidocaldarius (strain ATCC 33909 / DSM 639 / JCM 8929 / NBRC 15157 / NCIMB 11770): lysZ (Q4JAQ2)
- Sulfurisphaera tokodaii (strain DSM 16993 / JCM 10545 / NBRC 100140 / 7) (Sulfolobus tokodaii): lysZ (Q976J6)
- Thermus thermophilus (strain ATCC BAA-163 / DSM 7039 / HB27): lysZ (O50147)
